Mismatch repair
Anopheles gambiae pathway, WikiPathways WP1233
This pathway was inferred from Homo sapiens pathway WP531(r29611)] with a 92% conversion rate.
Classified as: mismatch repair pathway

DNA mismatch repair is a system for recognizing and repairing erroneous insertion, deletion and mis-incorporation of bases that can arise during DNA replication and recombination, as well as repairing some forms of DNA damage

Source: Wikipedia


Also drawn, without a connecting line: MSH2 (spel1); MSH6; EXO1 (tos); MLH1; PCNA; LIG1 (DNAlig1); POLD1; RFC1 (Gnf1)

Genes and proteins (9): DNAlig1, PolD1, spel1, Gnf1, Msh6, Mlh1, tos, PCNA, RpA-70

References:
- Iyer RR et al. (2006) DNA mismatch repair: functions and mechanisms. Chem Rev. PMID 16464007